A lipid-related gene of Macaca mulatta (LIPID MAPS Proteome Database).

KEGG pathways: Glycosylphosphatidylinositol(GPI)-anchor biosynthesis; Metabolic pathways
GO function: phosphatidylinositol N-acetylglucosaminyltransferase activity (IEA)
GO component: glycosylphosphatidylinositol-N-acetylglucosaminyltransferase (GPI-GnT) complex (IEA)
Domains: GPI-GlcNAc transferase complex, PIG-H component, conserved domain

Name of this entry: PIGH, phosphatidylinositol glycan anchor biosynthesis, class H (Macaca mulatta).